# Seladelpar (USAN/INN)
KEGG drug D11256

Properties
- Formula: C21H23F3O5S
- Exact mass: 444.1218
- Mol weight: 444.47

Efficacy
- Anti-inflammatory, Peroxisome proliferator-activated receptor (PPAR) delta agonist

Targets
- NR1C3 (PPARG)

Pathways of the targets
- PPAR signaling pathway (hsa03320)

Classification
- Anatomical Therapeutic Chemical (ATC) classification > A ALIMENTARY TRACT AND METABOLISM > A05 BILE AND LIVER THERAPY > A05A BILE THERAPY > A05AX Other drugs for bile therapy > A05AX07 Seladelpar
- Target-based classification of drugs > Nuclear receptors > Thyroid hormone like receptors > Peroxisome proliferator-activated receptor (PPAR) > NR1C3 (PPARG)

Comment
- Treatment of homozygous familial hypercholesterolemia (HoFH)
- ATC code: A05AX07
- Chemical structure group: DG02957
- Product (DG02957): D11257<US>

Cross-references
- CAS: 851528-79-5
- PubChem: 384585234
- PDB-CCD: KKB[PDBj]
